Subunit: MECP2
Organism: Homo sapiens

Complexes listed under this subunit:
1. MECP2 x2 [PDB; PDB:6ogj, PDB:6c1y]